Organism: Saccharomyces cerevisiae S288C
Source: YeastPathways SGD 22.5

Reactions in order:
1. ATP + UMP => ADP + UDP (EC 2.7.4.22, 2.7.4.14)
   enzyme: bifunctional thymidylate/uridylate kinase, encoded by CDC8 (YJR057W)
   enzyme: UMP kinase, encoded by URA6 (YKL024C); evidence: experimental, PMID 1655742
2. UDP + ATP => UTP + ADP (EC 2.7.4.6)
   enzyme: UDP kinase, encoded by YNK1 (YKL067W); Km UDP 280 µM; evidence: experimental, PMID 1659321
3. L-glutamine + H2O + UTP + ATP => 2 H+ + ADP + phosphate + CTP + L-glutamate (EC 6.3.4.2)
   enzyme: CTP synthase, encoded by URA7 (YBL039C), URA8 (YJR103W)

Genes (5): CDC8, URA6, YNK1, URA7, URA8

The pathway described above is: UTP and CTP de novo biosynthesis

Identifier: PWY-7176
Pathway class: Pyrimidine Ribonucleotide De Novo Biosynthesis
Part of: superpathway of pyrimidine ribonucleotides de novo biosynthesis
Linked pathways: UMP -> UMP biosynthesis I
